Dichlorvos
Mus musculus, Comparative Toxicogenomics Database, MeSH D004006

Dichlorvos results in decreased activity of protein:
- Ache (PMID 15679473)
- Apeh (PMID 15888665)
- Bche (PMID 21767560)
- Cat (PMID 25891459)
- Ces1c (PMID 22209767)
- Cnr1 (PMID 12243867)
- Nceh1 (PMID 16978018)
- Pnpla6 (PMID 9268605)

Dichlorvos results in decreased expression of protein:
- Ache, Hmox1, Nfe2l2, Nqo1 (PMID 26814074)
- Fas, Fasl (PMID 15369847)
- Bche (PMID 27899289)
- Pon1 (PMID 25891459)

Dichlorvos results in decreased expression of mRNA:
- Nfe2l2, Pon1 (PMID 25891459)
- Ache (PMID 33574433)

Dichlorvos results in increased acylation of protein:
- Ache (PMID 10421444)

Dichlorvos results in increased phosphorylation of protein:
- Ache (PMID 10421444)

Dichlorvos results in increased activity of protein:
- Cat (PMID 27180203)

Dichlorvos results in decreased susceptibility to protein:
- Il2 (PMID 8349949)

Dichlorvos binds to protein:
- Trf (PMID 18930948)

Interactions in context:
- Atropine promotes the reaction [Dichlorvos results in increased phosphorylation of ACHE protein] (PMID 10421444)
- [bacoside A co-treated with Plant Preparations] inhibits the reaction [Dichlorvos results in decreased expression of ACHE protein] (PMID 27899289)
- coumarin inhibits the reaction [Dichlorvos results in increased phosphorylation of ACHE protein] (PMID 10421444)
- Dichlorvos binds to and results in decreased activity of ACHE protein (PMID 16598855)
- Dichlorvos promotes the reaction [malaoxon results in decreased activity of ACHE protein] (PMID 597376)
- Gallamine Triethiodide affects the reaction [Dichlorvos results in increased acylation of ACHE protein] (PMID 10421444)
- Gallamine Triethiodide promotes the reaction [Dichlorvos results in increased phosphorylation of ACHE protein] (PMID 10421444)
- PON1 protein inhibits the reaction [Dichlorvos results in decreased expression of ACHE protein] (PMID 26814074)
- Propidium promotes the reaction [Dichlorvos results in increased phosphorylation of ACHE protein] (PMID 10421444)
- Trimedoxime inhibits the reaction [Dichlorvos results in decreased activity of ACHE protein] (PMID 15679473)
- Tubocurarine promotes the reaction [Dichlorvos results in increased phosphorylation of ACHE protein] (PMID 10421444)
- [bacoside A co-treated with Plant Preparations] inhibits the reaction [Dichlorvos results in decreased expression of BCHE protein] (PMID 27899289)
- Dichlorvos binds to and results in decreased activity of BCHE protein (PMID 16598855)
- PON1 protein inhibits the reaction [Dichlorvos results in decreased activity of CAT protein] (PMID 25891459, 26814074)
- Dichlorvos inhibits the reaction [CP 55244 binds to CNR1 protein] (PMID 12243867)
- PON1 protein inhibits the reaction [Dichlorvos results in decreased expression of HMOX1 protein] (PMID 26814074)
- PON1 protein inhibits the reaction [Dichlorvos results in decreased expression of NFE2L2 mRNA] (PMID 25891459)
- PON1 protein inhibits the reaction [Dichlorvos results in decreased expression of NFE2L2 protein] (PMID 26814074)
- PON1 protein inhibits the reaction [Dichlorvos results in decreased expression of NQO1 protein] (PMID 26814074)
- PON1 protein inhibits the reaction [Dichlorvos results in decreased expression of PON1 mRNA] (PMID 25891459, 25891459)
- PON1 protein inhibits the reaction [Dichlorvos results in decreased expression of PON1 protein] (PMID 25891459)

Effects on cell and tissue processes:
- [bacoside A co-treated with Plant Preparations] inhibits the reaction [Dichlorvos results in decreased gamma-aminobutyric acid biosynthetic process], in Kidney (PMID 27899289)
- Dichlorvos results in decreased gamma-aminobutyric acid biosynthetic process, in Kidney (PMID 27899289)
- Dichlorvos results in decreased glutathione biosynthetic process, in Serum (PMID 27180203)
- Dichlorvos affects glutathione metabolic process, in Liver (PMID 25891459)
- [Dichlorvos affects glutathione metabolic process] which results in decreased abundance of Glutathione, in Liver (PMID 25891459)
- PON1 protein inhibits the reaction [Dichlorvos affects glutathione metabolic process], in Liver (PMID 25891459)
- PON1 protein inhibits the reaction [[Dichlorvos affects glutathione metabolic process] which results in decreased abundance of Glutathione], in Liver (PMID 25891459)
- Dichlorvos results in decreased glutathione peroxidase activity, in Serum (PMID 27180203)
- Dichlorvos results in increased lipid catabolic process, in Serum (PMID 27180203)
- Dichlorvos results in increased lipid oxidation, in Diaphragm, Muscle Cells, Cells, Cultured (PMID 26814074)
- Dichlorvos results in increased lipid oxidation, in Liver (PMID 25891459)
- [Dichlorvos results in increased lipid oxidation] which results in increased abundance of Malondialdehyde, in Diaphragm, Muscle Cells, Cells, Cultured (PMID 26814074)
- [Dichlorvos results in increased lipid oxidation] which results in increased abundance of Malondialdehyde, in Liver (PMID 25891459)
- PON1 protein inhibits the reaction [Dichlorvos results in increased lipid oxidation], in Diaphragm, Muscle Cells, Cells, Cultured (PMID 26814074)
- PON1 protein inhibits the reaction [Dichlorvos results in increased lipid oxidation], in Liver (PMID 25891459)
- PON1 protein inhibits the reaction [[Dichlorvos results in increased lipid oxidation] which results in increased abundance of Malondialdehyde], in Diaphragm, Muscle Cells, Cells, Cultured (PMID 26814074)
- PON1 protein inhibits the reaction [[Dichlorvos results in increased lipid oxidation] which results in increased abundance of Malondialdehyde], in Liver (PMID 25891459)
- Dichlorvos results in increased positive regulation of apoptotic process, in Diaphragm, Muscle Cells, Cells, Cultured (PMID 26814074)
- PON1 protein inhibits the reaction [Dichlorvos results in increased positive regulation of apoptotic process], in Diaphragm, Muscle Cells, Cells, Cultured (PMID 26814074)
- [bacoside A co-treated with Plant Preparations] inhibits the reaction [Dichlorvos results in increased positive regulation of lipid catabolic process], in Brain (PMID 33574433)
- Dichlorvos results in increased positive regulation of lipid catabolic process, in Brain (PMID 33574433)
- Dichlorvos results in decreased positive regulation of superoxide dismutase activity, in Diaphragm, Muscle Cells, Cells, Cultured (PMID 26814074)
- Dichlorvos results in decreased positive regulation of superoxide dismutase activity, in Liver (PMID 25891459)
- PON1 protein inhibits the reaction [Dichlorvos results in decreased positive regulation of superoxide dismutase activity], in Diaphragm, Muscle Cells, Cells, Cultured (PMID 26814074)
- PON1 protein inhibits the reaction [Dichlorvos results in decreased positive regulation of superoxide dismutase activity], in Liver (PMID 25891459)
- Dichlorvos results in increased protein oxidation, in Serum (PMID 27180203)
- [bacoside A co-treated with Plant Preparations] inhibits the reaction [Dichlorvos results in increased serotonin biosynthetic process], in Kidney (PMID 27899289)
- Dichlorvos results in increased serotonin biosynthetic process, in Kidney (PMID 27899289)
- Dichlorvos results in decreased superoxide dismutase activity, in Serum (PMID 27180203)
